Pathway figure: Transcriptomics analysis reveals the signal transduction mechanism of brassinolides in tea leaves and its regulation on the growth and development of Camellia sinensis
Paper: Transcriptomics analysis reveals the signal transduction mechanism of brassinolides in tea leaves and its regulation on the growth and development of Camellia sinensis. Qifang Jin, et al. BMC Genomics. 2022;23:29. PMC8739690, F5
Candidate Homo sapiens genes, from OCR of the figure and alias matching: BIN2, BAK1, ELF4, IWS1

Caption: A possible model of the BR signaling pathway with BRs (the activation state of BR signaling) sprayed onto tea leaves
